nitrosourea synthase
KEGG ortholog K25564
Symbol: sznF, stzF
EC: 1.14.13.250
